A glycan

Properties
* Mass: 878.8
* Composition: (Gal)1 (GalNAc)1 (GlcNAc)1 (LFuc)2

Classification
* Blood groups and carbohydrate antigens [br08110.html] > Lewis blood group
* Glycan epitopes [br08111.html]

The glycan described above: A Lewis b antigen
KEGG glycan G00829
Also called: (Gal)1 (GalNAc)1 (GlcNAc)1 (LFuc)2
